Proposed model illustrating the anti-IL-1B activity of matrine
Matrine inhibits IL-1β secretion in primary porcine alveolar macrophages through the MyD88/NF-κB pathway and NLRP3 inflammasome. Panpan Sun, et al. Vet Res. 2019;50:53. PMC6626430, F6

Proposed model illustrating the anti-IL-1β activity of matrine. 5′UTR RNA and LPS co-stimulation induces the recruitment of MyD88 to activate the NF-κB signalling pathway, which in turn initiates NF-κB-dependent pro-IL-1β, IL-6, IL-8 and TNF-α transcription and also induces the activation of the NLRP3 inflammasome. Matrine treatment downregulates MyD88, NLRP3 and caspase-1 expression, inhibits ASC speck formation, suppresses IκBα phosphorylation, and interferes with the translocation of NF-κB from the cytoplasm to the nucleus.

Possible Homo sapiens genes, matched automatically to the figure's text: IL1B, TLR4, NLRP3, DHX36, DDX19A, MYD88
